dibenzo(a,l)pyrene 11,12-dihydrodiol
Homo sapiens, Comparative Toxicogenomics Database, MeSH C071371

Interactions in context:
- UGT2A1 protein results in increased glucuronidation of dibenzo(a,l)pyrene 11,12-dihydrodiol (PMID 21164388)
